Pathway figure: Autophagy in hepatic fibrosis
Paper: The role of autophagy in hepatic fibrosis. Mei Sun, et al. Am J Transl Res. 2021;13(6):5747-5757. PMC8290830, F2
Text mining of the figure suggests these Homo sapiens genes: DNMT3A, ATG9A, HMGB1, MTOR, ULK1, ALG13, ATG7, ATG5, ATG12

Caption: Non-coding RNAs and signaling pathways participate in autophagy-induced hepatic fibrosis. The expression of these non-coding RNAs and signaling pathways are altered in different liver diseases, and they could lead to the autophagy-related genes changed and promote the activation of HSCs or EndMT, which could induce hepatic fibrosis. The pathway marked in purple is LncRNA-SNHG7/miR-29b/DNMT3A, and the pathway marked in green is LncRNA-XIST/miR-29b/HMGB1.
